Bloc1s6, Hps1, Hps6 mouse PMID:30710063
Organism: Mus musculus
Type: Gene Ontology causal activity model
Gene products: Bloc1s6, Hps1, Hps6

Activities:
1. activity of Bloc1s6 [mutant phenotype: PMID 30710063]
   occurs in: plasma [PMID 30710063]
   is causally upstream of or within lipid homeostasis [mutant phenotype: PMID 30710063]

2. activity of Hps1 [mutant phenotype: PMID 30710063]
   occurs in: plasma [PMID 30710063]
   is causally upstream of or within lipid homeostasis [mutant phenotype: PMID 30710063]

3. activity of Hps6 [mutant phenotype: PMID 30710063]
   occurs in: plasma [PMID 30710063]
   is causally upstream of or within lipid homeostasis [mutant phenotype: PMID 30710063]

4. activity of Bloc1s6 [mutant phenotype: PMID 30710063]
   is causally upstream of or within lipid metabolic process [mutant phenotype: PMID 30710063]

5. activity of Hps1 [mutant phenotype: PMID 30710063]
   is causally upstream of or within lipid metabolic process [mutant phenotype: PMID 30710063]

6. activity of Hps6 [mutant phenotype: PMID 30710063]
   is causally upstream of or within lipid metabolic process [mutant phenotype: PMID 30710063]